MNXR200968: reaction in the MetaNetX namespace

Reaction: a long-chain fatty acyl-CoA + H2O = a long-chain fatty acid + CoA
Not balanced or not checked.

The same reaction in each source database:
- Rhea 67680: a long-chain fatty acyl-CoA + H2O = a long-chain fatty acid + CoA + H(+)
